Pathway figure: AhR activation by microbiome in the tumor microenvironment
Paper: Unlocking the secrets: exploring the influence of the aryl hydrocarbon receptor and microbiome on cancer development. Menatallah Rayan, et al. Cell Mol Biol Lett. 2024;29(NA). PMC10918910, F2
Automatic matches of the figure's words to Homo sapiens gene names (unchecked): APC, AHR, CYP1B1, CYP1A1

Caption: Mechanisms of AhR activation by microbiome in the tumor microenvironment. The microbiome within the tumor microenvironment secretes a variety of metabolites, including SCFAs, formate, and tryptophan-derive indoles, which promote immune tolerance and metastasis through activation of the AhR pathway. Furthermore, the release of TNF-⍺ and IL-6 in response to LPS in tumor-associated macrophages and dendritic cells (antigen-presenting cells; APCs) upregulates IDO activity in the resident APCs and tumor cells, leading to local overproduction of Kyn from tryptophan, which activates AhR to further promote immune tolerance. Created with BioRender.com
